# hprRS

Organism: Escherichia coli K-12 MG1655
Source: RegulonDB 14.5
Location: 2036794-2038823, reverse strand
Promoter sequences: the transcription start is the capital letter

Genes in order:
1. hprR (b1969): DNA-binding transcriptional dual regulator HprR
2. hprS (b1968): sensor histidine kinase HprS

Transcription units:
- hprR, hprS. Weak evidence.
